A biochemical reaction

## Equation
5-Methyltetrahydrofolate + NADP+ <=> 5,10-Methylenetetrahydrofolate + NADPH + H+

## Compounds
* NADPH (C00005, C21H30N7O17P3)
* NADP+ (C00006, C21H29N7O17P3)
* H+ (C00080, H)
* 5,10-Methylenetetrahydrofolate (C00143, C20H23N7O6)
* 5-Methyltetrahydrofolate (C00440, C20H25N7O6)

## Substrate-product pairs
* NADPH / NADP+ (RC00001)
* 5,10-Methylenetetrahydrofolate / 5-Methyltetrahydrofolate (RC00081)

## Pathways
* One carbon pool by folate (map00670)
* Metabolic pathways (map01100)
* Microbial metabolism in diverse environments (map01120)

Name of this reaction: 5-methyltetrahydrofolate:NADP+ oxidoreductase
KEGG reaction R01224

## Enzymes
* methylenetetrahydrofolate reductase [NAD(P)H] (EC 1.5.1.20)
* methylenetetrahydrofolate reductase (NADPH) (EC 1.5.1.53)

## Orthologs
* methylenetetrahydrofolate reductase (NADPH) (MTHFR, K25004): human MTHFR; budding yeast MET13, MET12
* methylenetetrahydrofolate reductase [NAD(P)H] (K25009)

## Cross-references
* RHEA: 19820
